MNXR119316: reaction in the MetaNetX namespace

Reaction: 3-sulfinopropanoyl-CoA (MNXM146109) + ADP (MNXM40333) + phosphate (MNXM9) = 3-sulfinopropanoate (MNXM147381) + ATP (MNXM3) + CoA (MNXM727276)
Mass and charge balanced.
Compounds:
- 3-sulfinopropanoyl-CoA (MNXM146109; chebi:78349), C24H35N7O19P3S2, charge -5, SMILES CC(C)(COP(=O)([O-])OP(=O)([O-])OC[C@H]1O[C@@H](N2C=NC3=C2N=CN=C3N)[C@H](O)[C@@H]1OP(=O)([O-])[O-])[C@@H](O)C(=O)NCCC(=O)NCCSC(=O)CCS(=O)[O-]
- ADP (MNXM40333; chebi:456216), C10H12N5O10P2, charge -3, SMILES NC1=NC=NC2=C1N=CN2[C@@H]1O[C@H](COP(=O)([O-])OP(=O)([O-])[O-])[C@@H](O)[C@H]1O
- phosphate (MNXM9; chebi:43474), HO4P, charge -2, SMILES [H]OP(=O)([O-])[O-]
- 3-sulfinopropanoate (MNXM147381; chebi:137673), C3H4O4S, charge -2, SMILES O=C([O-])CCS(=O)[O-]
- ATP (MNXM3; chebi:30616), C10H12N5O13P3, charge -4, SMILES NC1=NC=NC2=C1N=CN2[C@@H]1O[C@H](COP(=O)([O-])OP(=O)([O-])OP(=O)([O-])[O-])[C@@H](O)[C@H]1O
- CoA (MNXM727276; chebi:57287), C21H32N7O16P3S, charge -4, SMILES CC(C)(COP(=O)([O-])OP(=O)([O-])OC[C@H]1O[C@@H](N2C=NC3=C2N=CN=C3N)[C@H](O)[C@@H]1OP(=O)([O-])[O-])[C@@H](O)C(=O)NCCC(=O)NCCS
EC numbers: 6.2.1

The same reaction in each source database:
- MetaCyc RXN-15363: 3-sulfinopropanoate + coenzyme A + ATP => 3-sulfinopropanoyl-CoA + ADP + phosphate
- ModelSEED rxn46435: ATP + CoA + 3-sulfinopropanoate = ADP + Phosphate + 3-sulfinopropanoyl-CoA
